Reaction: 2 PMF (MNXM01) [side 1] + diphosphate (MNXM11) [side 1] = 2 PMF (MNXM01) [side 2] + diphosphate (MNXM11) [side 2]
Mass and charge balanced. Transport between compartments.

The same reaction in each source database:
- ModelSEED: PPi [outside] + 2 H+ [outside] = PPi [inside] + 2 H+ [inside]

Names: Pyrophosphate transport in via proton symport

Source identifiers: ModelSEED rxn11395
MetaNetX MNXR136667
